MNXR194255: reaction in the MetaNetX namespace

Reaction: 4-hydroxy-3-[(2E,6E)-farnesyl]-6-(pyridin-3-yl)-2H-pyran-2-one (MNXM1114840) + H(+) (MNXM1) + O2 (MNXM735438) + NADPH (MNXM738702) = 2-oxo-3-[(8S)-epoxy-(2E,6E)-farnesyl]-6-(pyridin-3-yl)-2H-pyran-4-olate (MNXM1114841) + NADP(+) (MNXM5) + H2O (WATER)
Mass and charge balanced.
Compounds:
- 4-hydroxy-3-[(2E,6E)-farnesyl]-6-(pyridin-3-yl)-2H-pyran-2-one (MNXM1114840; chebi:149708), C25H30NO3, charge -1, SMILES CC(C)=CCC/C(C)=C/CC/C(C)=C/CC1=C([O-])C=C(C2=CN=CC=C2)OC1=O
- H(+) (MNXM1; mnx:PROTON), H, charge 1, SMILES [H+]
- O2 (MNXM735438; chebi:15379), O2, charge 0, SMILES O=O
- NADPH (MNXM738702; chebi:57783), C21H26N7O17P3, charge -4, SMILES NC(=O)C1=CN([C@@H]2O[C@H](COP(=O)([O-])OP(=O)([O-])OC[C@H]3O[C@@H](N4C=NC5=C4N=CN=C5N)[C@H](OP(=O)([O-])[O-])[C@@H]3O)[C@@H](O)[C@H]2O)C=CC1
- 2-oxo-3-[(8S)-epoxy-(2E,6E)-farnesyl]-6-(pyridin-3-yl)-2H-pyran-4-olate (MNXM1114841; chebi:149709), C25H30NO4, charge -1, SMILES C/C(=C\CC1=C([O-])C=C(C2=CN=CC=C2)OC1=O)CC/C=C(\C)CC[C@@H]1OC1(C)C
- NADP(+) (MNXM5; chebi:58349), C21H25N7O17P3, charge -3, SMILES NC(=O)C1=CC=C[N+]([C@@H]2O[C@H](COP(=O)([O-])OP(=O)([O-])OC[C@H]3O[C@@H](N4C=NC5=C4N=CN=C5N)[C@H](OP(=O)([O-])[O-])[C@@H]3O)[C@@H](O)[C@H]2O)=C1
- H2O (WATER; mnx:WATER), H2O, charge 0, SMILES [H]O[H]

The same reaction in each source database:
- Rhea 64344: 4-hydroxy-3-[(2E,6E)-farnesyl]-6-(pyridin-3-yl)-2H-pyran-2-one + NADPH + O2 + H(+) = 2-oxo-3-[(8S)-epoxy-(2E,6E)-farnesyl]-6-(pyridin-3-yl)-2H-pyran-4-olate + NADP(+) + H2O
